Enzyme: 2-hydroxy-6-oxo-6-(2-aminophenyl)hexa-2,4-dienoate hydrolase
EC 3.7.1.13
Class: Hydrolases > Acting on carbon-carbon bonds > In ketonic substances
Systematic name: (2E,4E)-6-(2-aminophenyl)-2-hydroxy-6-oxohexa-2,4-dienoate acylhydrolase
Also called: CarC

Reaction:
- (2E,4E)-6-(2-aminophenyl)-2-hydroxy-6-oxohexa-2,4-dienoate + H2O = anthranilate + (2E)-2-hydroxypenta-2,4-dienoate

Reactions in KEGG:
- 2-Hydroxy-6-oxo-(2'-aminophenyl)-hexa-2,4-dienoate + H2O <=> 2-Hydroxy-2,4-pentadienoate + Anthranilate (R05365)

Substrates:
- (2E,4E)-6-(2-aminophenyl)-2-hydroxy-6-oxohexa-2,4-dienoate; H2O

Products:
- anthranilate; (2E)-2-hydroxypenta-2,4-dienoate

Pathways:
- Dioxin degradation (map00621)
- Metabolic pathways (map01100)
- Microbial metabolism in diverse environments (map01120)

Comment:
- This enzyme catalyses the third step in the aerobic degradation pathway of carbazole. The effect of the presence of an amino group or hydroxyl group at the 2-position of the substrate is small. The enzyme has no cofactor requirement [2].

Orthologs:
- 2-hydroxy-6-oxo-6-(2'-aminophenyl)hexa-2,4-dienoate hydrolase (carC, K15756)

History:
- EC 3.7.1.13 created 2010

References:
- Nojiri H et al. Purification and characterization of meta-cleavage compound hydrolase from a carbazole degrader Pseudomonas resinovorans strain CA10. Biosci Biotechnol Biochem 67:36-45 (2003) PMID:12619671
- Riddle RR et al. Purification and properties of 2-hydroxy-6-oxo-6-(2'-aminophenyl)hexa-2,4-dienoic acid hydrolase involved in microbial degradation of carbazole. Protein Expr Purif 28:182-9 (2003) PMID:12651123
